The FAM134 Reticulon Protein (FAM134) Family (TC 9.B.362)

Transporter Classification Database family. Class 9: Incompletely Characterized Transport Systems; subclass 9.B: Putative transport proteins.

The FAM134 Reticulon Protein (FAM134) Family

The endoplasmic reticulum (ER) is the largest intracellular endomembrane system, enabling protein and lipid synthesis, ion homeostasis, quality control of newly synthesized proteins and organelle communication. Constant ER turnover and modulation is needed to meet different cellular requirements, and autophagy has an important role in this process. Khaminets et al. 2015 showed that members of the FAM134 reticulon protein family are ER-resident receptors that bind to autophagy modifiers LC3 and GABARAP, and facilitate ER degradation by autophagy ('ER-phagy'). Downregulation of the FAM134B protein in human cells causes an expansion of the ER, while FAM134B overexpression results in ER fragmentation and lysosomal degradation. Mutant FAM134B proteins that cause sensory neuropathy in humans are unable to act as ER-phagy receptors. Consistently, disruption of Fam134b in mice causes expansion of the ER, inhibits ER turnover, sensitizes cells to stress-induced apoptotic cell death and leads to degeneration of sensory neurons. Therefore, selective ER-phagy via FAM134 proteins is indispensable for mammalian cell homeostasis and controls ER morphology and turnover in mice and humans (Khaminets et al. 2015).

Selective autophagy of the endoplasmic reticulum (termed ER-phagy) is controlled by members of the FAM134 reticulon protein family. Chiramel et al. 2016 used mouse embryonic fibroblasts from mice deficient in FAM134B to examine the role of the ER in replication of historic (Mayinga) or contemporary (Makona GCO7) strains of Ebola virus (EBOV). Loss of FAM134B resulted in 1-2 log10 higher production of infectious EBOV, which was associated with increased production of viral proteins GP and VP40 and greater accumulation of nucleocaspid lattices. In addition, only 10% of wild-type cells contained detectable nucleoprotein, whereas knockout of FAM134B resulted in 80% of cells positive for nucleoprotein. Together, these data suggest that FAM134B-dependent ER-phagy is an important limiting event in EBOV replication in mouse cells (Chiramel et al. 2016).

FAM134B), is a cis-Golgi transmembrane protein that is necessary for the long-term survival of nociceptive and autonomic ganglion neurons. FAM134B plays a pivotal role in autophagy-mediated turnover of ER membranes, tumor inhibition and lipid homeostasis. Cai et al. 2019 provided mechanistic links between FAM134B and ARF-related protein 1 (ARFRP1) and showed that FAM134B resides in the Golgi apparatus. They found that FAM134B increased lipid accumulation in adipocytes. Transport vehicle number and ADP-ribosylation factor (ARF) family gene expression were also increased by FAM134B overexpression, suggesting that vesicular transport activity enhanced lipid accumulation. ARF-related protein 1 (ARFRP1) is a GTPase that promotes protein trafficking. They showed that FAM134B regulates the expression of ARFRP1, and the knockdown of ARFRP1 abolished enhancement on lipid accumulation caused by FAM134B. In addition, FAM134B upregulated the PAT family protein (PAT), which associates with lipid droplet (LD) surfaces and promotes lipolysis by recruiting adipocyte triglyceride lipase (ATGL). These findings indicate that FAM134B promotes lipid accumulation and adipogenic differentiation by increasing vesicle transport activity in the Golgi apparatus and inhibiting the lipolysis of LDs (Cai et al. 2019).